TNNT1 mutation
KEGG variant 7138v1, Homo sapiens
Type: Loss of function
Gene: TNNT1  troponin T, slow skeletal muscle isoform a

## Variations
mutations; OmimVar: 191041

## Networks
Cytoskeleton in muscle cells (nt06539)

## Diseases
Nemaline myopathy (H00698)

## References
Lee S et al. TNNT1 myopathy with novel compound heterozygous mutations. Neuromuscul Disord 32:176-184 (2022) PMID:35165004
